MNXR145465: Lysophospholipase L1 (2-acylglycerophosphotidate, n-C16:0) (periplasm)

Reaction: hexadecanoate (MNXM108) + sn-glycerol 3-phosphate (MNXM66) = 1-hexadecanoyl-sn-glycerol 3-phosphate (MNXM732966) + H2O (WATER)
Not balanced or not checked.
Compounds:
- hexadecanoate (MNXM108; chebi:7896), C16H31O2, charge -1, SMILES CCCCCCCCCCCCCCCC(=O)[O-]
- sn-glycerol 3-phosphate (MNXM66; chebi:57597), C3H7O6P, charge -2, SMILES O=P([O-])([O-])OC[C@H](O)CO
- 1-hexadecanoyl-sn-glycerol 3-phosphate (MNXM732966; seedM:cpd15327)
- H2O (WATER; mnx:WATER), H2O, charge 0, SMILES [H]O[H]
EC numbers: 3.1.1.5 (lysophospholipase)

The same reaction in each source database:
- ModelSEED rxn08799 (Lysophospholipase L1 (2-acylglycerophosphotidate, n-C16:0) (periplasm); LPLIPAL1A160pp; Lysophospholipase L1 (2-acylglycerophosphotidate, n-C16:0)): H2O + 1-hexadecanoyl-sn-glycerol 3-phosphate = 2 H+ + Glycerol-3-phosphate + Palmitate
